# Purpureacin-1
KEGG compound C08505

Properties
- Formula: C37H66O8
- Exact mass: 638.4758
- Mol weight: 638.9151

Classification
- Lipids > PK  Polyketides > PK03 Annonaceae acetogenins

Cross-references
- CAS: 150134-21-7
- PubChem: 10698
- ChEBI: 8643
- KNApSAcK: C00001320 C00044119
- NIKKAJI: J2.766.055J
